# (Glc)4 (Glc3Me)1
KEGG glycan G07221

## Properties
* Mass: 842.8
* Composition: (Glc)4 (Glc3Me)1

## Cross-references
* CCSD
* GlyTouCan: G30288NI
* JCGGDB: JCGG-STR026564
